CCDC22 (Homo sapiens): relations recorded in Comparative Toxicogenomics Database
Gene-to-gene relations here were derived automatically, often by joining two papers through a shared chemical. They need not mean that one gene acts on the other.

CCDC22 has its expression controlled by PPARA [PMID 19710929].
CCDC22 is affected by N(alpha)-methyl-L-tryptophan [PMID 31054353]; acrylamide [PMID 32763439]; aflatoxin B1 [PMID 30157460]; all-trans-retinoic acid [PMID 15498508]; auramine O [PMID 28722353]; benzo[a]pyrene [PMID 27901495]; bisphenol A [PMID 33376534]; cyclosporin A [PMID 25562108]; diazinon [PMID 22964155]; ivermectin [PMID 32959892]; ozone [PMID 35430440]; pirinixic acid [PMID 19710929]; tamibarotene [PMID 15498508]; trichostatin A [PMID 28542535]; valproic acid [PMID 17292431, 23179753, 25979313, 27188386, 28001369, 29154799].